# Matrix metalloproteinase-19 (gene MMP19, UniProt Q99542, HMDBP07807, locus 12q14); also called MMP-18, MMP-19, Matrix metalloproteinase RASI, Matrix metalloproteinase-18

Organism: Homo sapiens
EC: 3.4.24.-
Location: Secreted; extracellular space; extracellular matrix
General function: Involved in metalloendopeptidase activity
Specific function: Endopeptidase that degrades various components of the extracellular matrix, such as aggrecan and cartilage oligomeric matrix protein (comp), during development, haemostasis and pathological conditions (arthritic disease). May also play a role in neovascularization or angiogenesis. Hydrolyzes collagen type IV, laminin, nidogen, nascin-C isoform, fibronectin, and type I gelatin
Domains: Hemopexin (PF00045), Peptidase_M10 (PF00413), PG_binding_1 (PF01471)

## Associated metabolites
Calcium; Marimastat (PMID 10852638, 10669951)

## Gene Ontology
Component: extracellular matrix; extracellular region part
Function: cation binding; metalloendopeptidase activity; endopeptidase activity; metallopeptidase activity; peptidase activity, acting on l-amino acid peptides; peptidase activity; calcium ion binding; zinc ion binding; transition metal ion binding; hydrolase activity; catalytic activity; binding; metal ion binding; ion binding
Process: macromolecule metabolic process; metabolic process; protein metabolic process; proteolysis

## References
PMID 15489334, PMID 10922468, PMID 8920941, PMID 9020145, PMID 9232430, PMID 9562866, PMID 10809722